Pathway figure: Working model
Paper: Induction of autophagy and senescence by knockdown of ROC1 E3 ubiquitin ligase to suppress the growth of liver cancer cells. D Yang, et al. Cell Death Differ. 2013 Feb;20(2):235-247. PMC3554346, F8
Possible Homo sapiens genes, matched automatically to the figure's text: RIT1, RBX1, IL31RA, KITLG, DEPTOR, CDKN1A, TCEAL1, NSG1, H3P16

Caption: Working model. ROC1 silencing induced p21-dependent senescence to suppress the growth of liver cancer cells, while it triggered autophagy as a survival signal by inducing accumulation of Deptor as a CRL/SCF substrate. Blockage of autophagy pathway via siRNA silencing of autophagy essential genes sensitized cancer cells to apoptosis upon ROC1 silencing
